A compound

Properties:
* Formula: C6H10O8
* Exact mass: 210.0376
* Mol weight: 210.14

Reactions:
* this compound <=> 5-Dehydro-4-deoxy-D-glucarate + H2O (R02752, EC 4.2.1.40)
* Sinapoyl-CoA + this compound <=> CoA + O-Sinapoylglucarate (R02899, EC 2.3.1.131)
* D-Glucuronolactone + NAD+ + 2 H2O <=> this compound + NADH + H+ (R02957, EC 1.2.1.3)
* Chlorogenate + this compound <=> Quinate + 2-O-Caffeoylglucarate (R02998, EC 2.3.1.98)
* this compound <=> 2-Dehydro-3-deoxy-D-glucarate + H2O (R08056, EC 4.2.1.40)
* D-Glucuronate + NAD+ + H2O <=> this compound + NADH + H+ (R09447)

Pathways:
* Ascorbate and aldarate metabolism (map00053)
* Metabolic pathways (map01100)

Classification:
* Lipids > FA  Fatty acyls > FA01 Fatty Acids and Conjugates > FA0117 Dicarboxylic acids

Name of this compound: D-Glucarate
KEGG compound C00818
Also called: D-Glucaric acid; L-Gularic acid; D-Saccharic acid; D-Glucosaccharic acid; Glucaric acid; Glucarate

Cross-references:
* CAS: 87-73-0
* PubChem: 4076
* LIPIDMAPS: LMFA01170108
* KNApSAcK: C00034205
* PDB-CCD: GKR[PDBj]
* NIKKAJI: J9.318A
